ACACB
Organism: Homo sapiens
Identifier: O00763
Protein name: Acetyl-CoA carboxylase 2

Regulation collected from pathway and interaction resources:
- PRKAA2 (5'-AMP-activated protein kinase catalytic subunit alpha-2) inhibits ACACB [HPRD, HPRD-phos, PhosphoPoint, PhosphoSite, SIGNOR, Wang, iPTMnet, phosphoELM; PMID 12413941, 14532170, 14613924, 20166139, 9148944, 12488245]
- PRKAA1 (5'-AMP-activated protein kinase catalytic subunit alpha-1) inhibits ACACB [HPRD, PhosphoSite, Wang, iPTMnet, phosphoELM; PMID 12488245, 12068056]
- COP1 (E3 ubiquitin-protein ligase COP1) inhibits ACACB [SIGNOR; PMID 16794074]
- MID1IP1 (Mid1-interacting protein 1) activates ACACB [SIGNOR; PMID 20952656]
- TRIB3 (Tribbles homolog 3) inhibits ACACB [SIGNOR; PMID 16794074]
- Signalling regulators without a cited paper, each inhibits ACACB: PRKAB1, PRKAB2, PRKAG1, PRKAG3 [Wang]; PRKAG2 [KEGG, Wang]
- MYF6 (Myogenic factor 6) induces transcription of ACACB [DoRothEA-A, ExTRI, GEREDB, HTRI, HTRIdb, TRRUST, DoRothEA confidence A; PMID 11076940, 12642900]
- MYOD1 (Myoblast determination protein 1) induces transcription of ACACB [DoRothEA-A, ExTRI, GEREDB, HTRI, HTRIdb, TRRUST, DoRothEA confidence A; PMID 11076940, 12642900]
- AR (Androgen receptor) regulates transcription of ACACB [HTRIdb; PMID 20610535]
- ESR1 (Estrogen receptor) regulates transcription of ACACB [HTRIdb; PMID 18414489]
- MYOG (Myogenin) induces transcription of ACACB [DoRothEA-A, HTRI, HTRIdb, TRRUST, DoRothEA confidence A; PMID 11076940]
- SP1 (Transcription factor Sp1) induces transcription of ACACB [ExTRI, NTNU.Curated, RegNetwork, TRED, DoRothEA confidence D; PMID 12764144]
- SREBF1 (Sterol regulatory element-binding protein 1) induces transcription of ACACB [ExTRI, KEGG, NTNU.Curated, TRRUST, DoRothEA confidence A; PMID 12764144]
- Phosphorylation at Ser221 by PRKAA2 [KEA; PMID 12488245]; PRKAA1 [KEA; PMID 12488245]
- Phosphorylation at Ser222 by PRKAA2 [HPRD, KEA, PhosphoSite, SIGNOR, phosphoELM; PMID 12413941, 14532170, 14613924, 20166139, 9148944]; PRKAA1 [HPRD, PhosphoSite, phosphoELM]
- Binding partners, no direction known: ACACB [DIP, HINT; PMID 20457939, 19359168, 19390150, 26976583]; CPT1C [KEGG, Wang]; HLCS [IntAct, Lit-BM-17, SPIKE; PMID 20085763]; MARCHF8 [KEGG]; MLXIP [KEGG]; NFKB1 [KEGG]; PML [KEGG]

Intercellular roles and location: intracellular, receptor, transmembrane
NetPath pathways: Brain-derived neurotrophic factor (BDNF); Ghrelin; Leptin